Possible Homo sapiens genes, matched automatically to the figure's text: VASP, STRN3, MAP4K4, ANKRD1

Caption: MAP4K4 is activated downstream of RTK signaling and exerts both pro-invasive and anti-proliferative activities in MB cells. Invasion regulation: STRN3 cooperates with MAP4K4 to control cell migration, invasion, and actin cytoskeleton remodeling, independently from PP2A activity. This cooperation of MAP4K4 and STRN3 is necessary for the FGFR-induced activation of motility-associated effectors nPKCs and VASP. Proliferation regulation: MAP4K4 causes LATS1/2 phosphorylation, which promotes the activation of the Hippo pathway. Hippo pathway activation results in the phosphorylation and degradation of the transcriptional regulator YAP. The consequent repression of YAP transcriptional activity leads to a proliferation arrest. STRN3 promotes PP2A-mediated inactivation of MAP4K4 function toward Hippo activation, resulting in an increase of YAP transcriptional activity and cell proliferation.
Paper: Cooperation of Striatin 3 and MAP4K4 promotes growth and tissue invasion. Jessica Migliavacca, et al. Commun Biol. 2022;5:795. PMC9360036, F7
Pathway figure: Proposed model of MAP4K4 and STRN3 regulation of cell migration and proliferation in MB
